Isopentenyl diphosphate biosynthesis via DXP pathway in Desulfovibrio desulfuricans (strain ATCC 27774 / DSM 6949 / MB)

Class: Isoprenoid biosynthesis

Sub-pathway: isopentenyl diphosphate from 1-deoxy-D-xylulose 5-phosphate
Step 6 of 6: 4-hydroxy-3-methylbut-2-enyl diphosphate reductase, gene ispH (Ddes_2083), UniProt B8J3G9, EC 1.17.7.4
  isopentenyl diphosphate + 2 oxidized [2Fe-2S]-[ferredoxin] + H2O = (2E)-4-hydroxy-3-methylbut-2-enyl diphosphate + 2 reduced [2Fe-2S]-[ferredoxin] + 2 H(+) [RHEA:24488]
  dimethylallyl diphosphate + 2 oxidized [2Fe-2S]-[ferredoxin] + H2O = (2E)-4-hydroxy-3-methylbut-2-enyl diphosphate + 2 reduced [2Fe-2S]-[ferredoxin] + 2 H(+) [RHEA:24825]
  Cofactors: [4Fe-4S] cluster
  Evidence for the pathway: by sequence model
